Organism: Homo sapiens

Complexes listed under this subunit:
[this subunit] x2 [PDB; PDB:5oho]
[this subunit] x4, RTF1 x6 [PDB; PDB:4l1u]
DSIF complex (DRB sensitivity-inducing factor complex): [this subunit], SUPT4H1 [CORUM, Compleat, ComplexPortal, PDB, hu.MAP2; PMID 19860741, 9450929, 9450930, 31123063, 14755292, 26496610, 10075709; PDB:3h7h]

Subunit: SUPT5H